Type: protein
Organism: Homo sapiens

Targets:
- [this protein] up-regulates IL6ST by binding. PMID 9143707
- [this protein] up-regulates LIFR by binding. PMID 1536831
- [this protein] up-regulates OSMR by binding. PMID 16286453
- [this protein] increases the expression of AHR by transcriptional regulation (indirect). PMID 24127753

Regulator: OSM
Identifier: P13725
Protein name: Oncostatin-M